The proposed PTN pro-migratory signaling pathway that leads to CDK5 activation in human endothelial cells
Cyclin-dependent kinase 5 mediates pleiotrophin-induced endothelial cell migration. Evgenia Lampropoulou, et al. Sci Rep. 2018;8:5893. PMC5897396, Figure 7

Schematic representation of the proposed PTN pro-migratory signaling pathway that leads to CDK5 activation in human endothelial cells. PTN induces RPTPβ/ζ stimulation that triggers an RPTPβ/ζ-p35-CDK5 interaction. This event leads to CDK5 activation and is independent of the PTN-induced migratory signals through integrin ανβ3. Furthermore, RPTPβ/ζ stimulation may lead to CDK5 activation through a PI3K-dependent manner. Finally, we show that Rac1 lies downstream of CDK5 and is necessary for PTN-induced endothelial cell migration.

Text mining of the figure suggests these Homo sapiens genes: PTN, CDK5, RAC1
